EC 3.1.8.1: aryldialkylphosphatase (BRENDA) (part 16 of 28)
Reaction: An aryl dialkyl phosphate + H2O = dialkyl phosphate + an aryl alcohol

Function (continued):
- the serum paraoxonase 1 (PON1) is a calcium-dependent beta-propeller protein. PON1 has a six-blade beta-propeller fold with two calcium ions in its central tunnel. The structural Ca2+ is completely embedded inside the protein, and the catalytic Ca2+ is located at the bottom of the active site cavity. PON1, EC 3.1.8.1, and DFPase, EC 3.1.8.2, seem to employ similar catalytic mechanisms as phosphotriesterase, due to their structural similarities of active sites. The attacking nucleophile for phosphotriester hydrolysis is identified to be an activated water molecule, with the nucleophile attacking the phosphorus center. The E53Q and D269N mutants in PON1 both possess measurable lactonase and paraoxonase activity, and mutation studies combined with related molecular dynamics simulations suggest that the water activated by Glu53 and Asp269 is the most likely attacking nucleophile. Analysis of the rate-determining reaction step of the organophosphorus compound hydrolysis catalyzed both by DFPase and PON1. Structure-function relationship, overview. Active site structure of PON1 (PDB ID 3SRE) and substrate docking; Oryctolagus cuniculus [Zhang 2018a]
- evolution (Sphingobium fuliginis acquired OPH coding opd gene through lateral gene transfer); Sphingobium fuliginis [Gudla 2019]
- evolution (enzyme SsoPox belongs to the phosphotriesterase-like lactonase (PLL) family of enzymes. SsoPox shares only about 30% sequence identity with phosphotriesterases (PTEs) but all amino acids coordinating the binuclear metal-centre are conserved. The coexistence of lactonase and phosphotriesterase activities has been already reported for many members of PLL family); Saccharolobus solfataricus [Del Giudice 2016]
- evolution (serum paraoxonase 1 (PON1) is a native lactonase capable of promiscuously hydrolyzing a broad range of substrates, including organophosphates, esters, and carbonates. Comparison of PON1 to other organophosphatases demonstrates that either a similar gating loop or a highly buried solvent excluding active site is a common feature of these enzymes); Oryctolagus cuniculus [Blaha-Nelson 2017]
- evolution (the enzyme is a member of phosphotriesterase-like lactonase family. The phosphotriesterase activities of phosphotriesterases (PTEs) are considered to derive from the lactonase-activities during the evolution, and phosphotriesterase-like lactonase family (PLL), is the closest protein family to PTE family based on protein-protein blast results. But members of PLL family exhibit higher lactonase activities than the phosphotriesterase activities, while the best substrates for PTEs are phosphotriesters. Enzyme mPHP is a dimer with a typical distorted (beta/alpha)8 barrel structure like other structures of PLL family and PTE family); Mycobacterium tuberculosis [Zhang 2019]
- evolution (the phosphotriesterase activity development between PON1, EC 3.1.8.1, and DFPase, EC 3.1.8.2, is investigated by using the hybrid density functional theory method B3LYP. Structure comparisons of evolutionarily related enzymes show that the mutation of Asn270 leads to the catalytic Ca2+ ion indirectly connecting the buried structural Ca2+ ion via hydrogen bonds in DFPase. It can reduce the plasticity of enzymatic structure, and possibly change the substrate preference from paraoxon (preferred substrate of PON1) to DFP (preferred substrate of DFPase), which implies an evolutionary transition from mono- to dinuclear catalytic centers, enzyme catalysis mechanism from an evolutionary perspective, overview); Oryctolagus cuniculus [Zhang 2018a]
- evolution the phosphotriesterase activity development between PON1, EC 3.1.8.1, and DFPase, EC 3.1.8.2, is investigated by using the hybrid density functional theory method B3LYP. Structure comparisons of evolutionarily related enzymes show that the mutation of Asn270 leads to the catalytic Ca2+ ion indirectly connecting the buried structural Ca2+ ion via hydrogen bonds in DFPase. It can reduce the plasticity of enzymatic structure, and possibly change the substrate preference from paraoxon (preferred substrate of PON1) to DFP (preferred substrate of DFPase), which implies an evolutionary transition from mono- to dinuclear catalytic centers, enzyme catalysis mechanism from an evolutionary perspective, overview; Oryctolagus cuniculus [Zhang 2018b]
- malfunction (decrease of serum PON1 activities is usually related to many chronic diseases, such as atherosclerosis, diabetes, cancers, migraine, pulmonary tuberculosis, polycystic ovary syndrome, gastroesophageal malignancies, depression, nephritic syndrome, hemodialysis, metabolic syndrome, and liver disease. Determination of PON1 activity has a significant diagnostic value in predicting disease status); Homo sapiens [Abulimite 2015]
- malfunction (insufficient organophosphate-hydrolyzing activity of native enzyme affirms the urgent need to develop improved variant(s) having enhanced organophosphate-hydrolyzing activity. Enzyme mutants show altered substrate specificity with increased activity against paraoxon and lactone substrates, overview); Homo sapiens [Tripathy 2017]
- malfunction (opd null mutants of Brevundimonas diminuta fail to grow using the organophosphate insecticide methyl parathion as sole source of phosphate); Brevundimonas diminuta [Parthasarathy 2016]
- malfunction (paraoxonase 1 knockout mice are dramatically more sensitive than wild type mice to the toxicity of chlorpyrifos oxon and diazoxon and to a lesser extent the parent phosphorothioates, chlorpyrifos and diazinon); Mus musculus [Cole 2010]
- malfunction (prenatal exposure to organophosphate insecticides are not associated with autism spectrum disorders and related behaviors. It is not modified by single nucleotide polymorphisms in the paraoxonase (PON1) enzyme. Analysis of the relationship of prenatal organophosphate insecticide biomarkers with reciprocal social, repetitive, and stereotypic behaviors in 8-year old children, and modification of this relationship by child PON1 polymorphisms, overview); Homo sapiens [Millenson 2017]
- malfunction (the impact of Y71 mutational substitutions on PON1's lactonase activity is minimal, whereas the kcat for the paraoxonase activity is negatively perturbed by up to 100fold, suggesting greater mutational robustness of the native activity. Additionally, while these substitutions modulate PON1's active site shape, volume, and loop flexibility, their largest effect is in altering the solvent accessibility of the active site by expanding the active site volume, allowing additional water molecules to enter. This effect is markedly more pronounced in the organophosphatase activity than the lactonase activity); Oryctolagus cuniculus [Blaha-Nelson 2017]
- metabolism (the enzyme exhibits promiscuous phosphotriesterase activity for the degradation of organophosphorous chemicals including insecticides and chemical warfare agents); Saccharolobus solfataricus [Remy 2016]
- physiological function (SsoPox is a thermostable phosphotriesterase-like lactonase (PLL) that hydrolyses lactones (primary activity) and, at a lower rate, neurotoxic organophosphorus compounds (promiscuous activity)); Saccharolobus solfataricus [Del Giudice 2016]
- physiological function (The enzyme exhibits anti-inflammatory, anti-oxidative, anti-atherogenic, anti-diabetic, anti-microbial and organophosphate-hydrolyzing activities); Homo sapiens [Aggarwal 2016]
- physiological function (after 6 months of anti-tumour necrosis factor therapy, initial improvement of PON-1 activity parallels a decrease in the inflammatory status); Homo sapiens [Popa 2009]
- physiological function (basal and salt-stimulated paraoxonase activity is significantly lower in patients with gestational diabetes mellitus compared to controls, while lipid hydroperoxide levels are significantly higher. Among gestational diabetes patients, serum paraoxonase activity is inversely correlated with lipid hydroperoxide levels. Decreased serum paraoxonase activity may play a role in the potential early pathogenesis for atherosclerotic heart disease in gestational diabetes mellitus beyond its antioxidant properties); Homo sapiens [Camuzcuoglu 2009b]
- physiological function (caterpillar of the Trichoplusia ni moth can be used as an expression system to produce large quantities of functional recombinant PON1); Homo sapiens [Otto 2010]
- physiological function (evaluation of protective effect of the enzyme in plasma of rats against in vitro challenge of intoxication with parathion or paraoxon in rats, effectiveness of the enzyme as bioscavenger in vivo, overview); Pseudomonas sp., Agrobacterium tumefaciens, Homo sapiens, Brevundimonas diminuta [Ashani 2016]
- physiological function (human paraoxonase 1 (h-PON1) is a serum enzyme that can hydrolyze a variety of substrates, including organophosphate (OP) compounds. PON1 can hydrolyze and inactivate a variety of organophosphate (OP) compounds, including certain OP pesticides and nerve agents (NAs). It is a potential candidate for the development of antidote against OP poisoning in humans. The enzyme possesses anti-inflammatory, anti-oxidative, anti-diabetic and quorum sensor-hydrolyzing activities, it is proposed that the lactonase activity of the enzyme is important for these defensive roles, cf. EC 3.1.1.81); Homo sapiens [Tripathy 2017]
- physiological function (organophosphate hydrolase (OPH) hydrolyzes the triester bond found in a variety of organophosphate insecticides and nerve agents. Membrane-bound OPH interacts with the outer membrane efflux protein TolC and with PstS, the periplasmic component of the ABC transporter complex (PstSACB) involved in phosphate transport. Interaction of enzyme OPH with PstS appears to facilitate transport of phosphate generated from organophosphates due to the combined action of OPH and periplasmically located phosphatases. Enzyme OPH supports Brevundimonas diminuta growth with methyl-parathion as sole phosphate source); Brevundimonas diminuta [Parthasarathy 2016]
- physiological function (organophosphate hydrolase interacts with Ton components and is targeted to the membrane only in the presence of the ExbB/ExbD complex. Proton motif force (PMF) is required for efficient uptake and utilization of dimethyl-parathion as sole source of phosphate, no growth is observed in cultures having PMF inhibitor CCCP); Sphingobium fuliginis [Gudla 2019]
- physiological function (paraoxonase 1 (PON1) is a calcium-dependent lactonase synthesized primarily in the liver and secreted into the plasma, where it is associates with high density lipoproteins (HDL). PON1 acts as antioxidant preventing low-density lipoprotein (LDL) oxidation, a process considered critical in the initiation and progression of atherosclerosis. Additionally, PON1 hydrolyzes and detoxifies some toxic metabolites of organophosphorus compounds (OPs). Modulation of PON1 expression by many factors is due to interaction with nuclear receptors (NRs)); Homo sapiens [Ponce-Ruiz 2017]
- physiological function (paraoxonase 1 (PON1) is an physiologically important hydrolase. The enzyme activity decreases in patients with liver disease, diabetes, coronary heart disease, etc. Recombinant human PON1 shows selectivity over other serum esterases such as lipase, acetylcholinesterase, and esterase D more than 300folds. PON1 can prevent lipid oxidation in low-density lipoprotein and thus decrease the levels of oxidized lipids that are associated with aging, anoxia-reoxygenation injury, and atherosclerosis. Additionally, some evidences demonstrates its key role in metabolism of drugs); Homo sapiens [Abulimite 2015]
- physiological function (paraoxonase 1 functions as an efficient catalytic bioscavenger against nerve agents); Homo sapiens, Oryctolagus cuniculus [Valiyaveettil 2010]
- physiological function (paraoxonase 1 modulates the toxicity of organophosphorous mixtures (paraoxon, chlorpytifoy oxon, diazoxon) by altering the activity of another detoxication enzyme, carboxylesterase); Mus musculus [Cole 2010]
- physiological function (serum paraoxonase 1 (PON1) is a native lactonase capable of promiscuously hydrolyzing a broad range of substrates, including organophosphates, esters, and carbonates. PON1 is a calcium-dependent hydrolytic enzyme that is found in all mammalian species. In vivo, this enzyme forms complexes with the membrane-like surface of high-density lipoprotein (HDL) and contributes to HDL's antioxidant properties. Modulation of substrate selectivity and catalytic stimulation by HDL); Oryctolagus cuniculus [Blaha-Nelson 2017]
- physiological function (the enzyme catalyzes the hydrolysis of organophosphorus (OP) compounds and enhances hydrolysis of various nerve agents. PON1's native function is likely to be a lactonase which hydrolyzes the lactones from the oxidized lipids); Oryctolagus cuniculus [Zhang 2018a]
- physiological function (the presence of a particular amino acid residue at position 192 differentially alters the effect of the H115W substitution, and the H115 residue is not always needed for the lactonase and arylesterase activities of the enzyme. The amino acid residues at position 192 and 115 act in conjunction in modulating the hydrolytic activities of the enzyme); Homo sapiens [Bajaj 2014]
- physiological function (the serum enzyme can hydrolyze (and inactivate) a wide range of substrates. It is a multifaceted enzyme and exhibit anti-inflammatory, anti-oxidative, anti-atherogenic, anti-diabetic, anti-microbial, and organophosphate (OP)-detoxifying properties); Homo sapiens [Bajaj 2015]
- physiological function (thermostable phosphotriesterase-like lactonases (PLLs) are able to degrade organophosphates and act as bioscavengers); Sulfolobus acidocaldarius [Restaino 2018]
- physiological function the enzyme catalyzes the hydrolysis of organophosphorus (OP) compounds and enhances hydrolysis of various nerve agents. PON1's native function is likely to be a lactonase which hydrolyzes the lactones from the oxidized lipids; Oryctolagus cuniculus [Zhang 2018b]
- the serum paraoxonase 1 (PON1) is a calcium-dependent beta-propeller protein. PON1 has a six-blade beta-propeller fold with two calcium ions in its central tunnel. The structural Ca2+ is completely embedded inside the protein, and the catalytic Ca2+ is located at the bottom of the active site cavity. PON1, EC 3.1.8.1, and DFPase, EC 3.1.8.2, seem to employ similar catalytic mechanisms as phosphotriesterase, due to their structural similarities of active sites. The attacking nucleophile for phosphotriester hydrolysis is identified to be an activated water molecule, with the nucleophile attacking the phosphorus center. The E53Q and D269N mutants in PON1 both possess measurable lactonase and paraoxonase activity, and mutation studies combined with related molecular dynamics simulations suggest that the water activated by Glu53 and Asp269 is the most likely attacking nucleophile. Analysis of the rate-determining reaction step of the organophosphorus compound hydrolysis catalyzed both by DFPase and PON1. Structure-function relationship, overview. Active site structure of PON1 (PDB ID 3SRE) and substrate docking; Oryctolagus cuniculus [Zhang 2018b]

Expression:
- analysis of the role of nuclear receptors in the regulation of PON1 expression; Homo sapiens [Ponce-Ruiz 2017]
- blood serum enzyme activity is not significantly altered in acute myeloid leukemia; Homo sapiens [Cebi 2015]
- down-regulated (enzyme activities in fluorosis patients are considerably decreased up to 56.45% (mild), 61.5% (moderate) and 50% (severe) as compared to control group); Homo sapiens [Arulkumar 2017]
- down-regulated (enzyme activity is decreased in patients with autoimmune thyroid disease); Homo sapiens [Korkmaz 2016]
- down-regulated (enzyme levels of infants in fasting are significantly lower than the values in postprandial); Homo sapiens [Kahveci 2015]
- down-regulated (enzyme levels of the patients with papillary thyroid cancer are significantly lower compared to those of the control group); Homo sapiens [Korkmaz 2015]
- down-regulated (mean values of serum paraoxonase-1 activity decrease significantly in stage 3 and stage 4 esophageal cancer patients compared with stage 2 esophageal cancer patients); Homo sapiens [Cayir 2010]
- down-regulated (paraoxonase activity is significantly lower in patients with chronic active hepatitis B compared to hepatitis B carrier patients or control group patients); Homo sapiens [Duygu 2011]
- down-regulated (serum paraoxonase activity is significantly lower in patients with metabolic syndrome than healthy subjects); Homo sapiens [Hashemi 2011]
- down-regulated (the enzyme activity is reduced in Behcet's disease); Homo sapiens [Kul 2017]
- down-regulated (there is a significant decrease of paraoxonase-1 activity of paraoxonase as a result of hypercholesterolemic diet feeding. Supplementation of rats with 3% (w/v) L-Arg in drinking water with standard diet or hypercholesterolemic diet markedly preserves enzymatic paraoxonase-1 activity in respect to rats receiving hypercholesterolemic diet without any treatment); Rattus norvegicus [Harisa 2011]
- up-regulated (paraoxonase-1 activity is increased in patients with lacunar infections); Homo sapiens [Moghtaderi 2011]
- up-regulated (the mean serum paraoxonase-1 activity is significantly higher in the esophageal cancer group compared to healthy controls); Homo sapiens [Cayir 2010]

Localisation:
- associated with high-density lipoprotein; Bos taurus [Miyamoto 2005]
- high density lipoprotein-associated enzyme; Homo sapiens [Khersonsky 2006]
- the OPH signal peptide contains an invariant cysteine residue at the junction of the signal peptidase (Spase) cleavage site along with a well conserved lipobox motif; Brevundimonas diminuta [Parthasarathy 2016]
- the enzyme pON2 is not associated with HDL or LDL; Homo sapiens [Ng 2001]
- the naturally occurring polymorphism Q192R has an effect on distribution profile of PON1 activity, while the L55M polymorphism has not, the enzyme activity is higher in the more dense HDL3 and VHDL fractions, quantification of apoprotein, overview; Homo sapiens [Bergmeier 2004]
- the premature enzyme contains a signal peptide; Flavobacterium sp. MTCC 2495 [Falahati-Pour 2016]
- cytoplasm; Pimelobacter simplex [Mulbry 2000]
- cytosol; Homo sapiens [Hsu 2008]
- extracellular; Homo sapiens, Oryctolagus cuniculus [Sinan 2006a, Zhang 2018a, Aggarwal 2016, Zhang 2018b]
- extracellular (secreted from the liver into the blood serum); Homo sapiens [Costa 2005a]
- extracellular (serum); Homo sapiens [Briseno-Roa 2006]
- extracellular (serum enzyme); Homo sapiens [Yeung 2004]
- extracellular (the enzyme circulates in the blood bound to high-density lipoprotein (HDL)); Homo sapiens [Yun 2017]
- extracellular (the enzyme is secreted to serum mediated by the associated high-density lipoproteins HDL); Mus musculus [James 2004]
- extracellular (the enzyme is secreted to serum mediated by the associated high-density lipoproteins HDL, the interaction may promote enzyme secretion, determination of influence of HDL and its composition on mediation of enzyme secretion, overview); Homo sapiens [James 2004]
- extracellular (the enzyme is synthesized primarily in the liver and secreted into the plasma, where it is associates with high density lipoproteins (HDL)); Homo sapiens [Ponce-Ruiz 2017]
- extracellular (the serum enzyme is secreted to blood from liver, association to HDL); Homo sapiens [Harel 2004]
- lipid particle (the enzyme is associated to HDL); Homo sapiens [Saruhan 2007, Sinan 2006b]
- lipid particle (the enzyme is associated to HDL and human phosphate-binding protein); Homo sapiens [Rochu 2007a]
- lipid particle (the enzyme is predominantly associated to high-density lipoprotein HDL); Homo sapiens [Muacevic-Katanec 2007]
- membrane (external membrane); Homo sapiens [Deakin 2002]
- membrane (organophosphate hydrolase interacts with Ton components and is targeted to the membrane only in the presence of the ExbB/ExbD complex); Sphingobium fuliginis [Gudla 2019]
- membrane (the enzyme is displayed on cell surface); Flavobacterium sp. [Chungjatupornchai 2008]
- microsome; Homo sapiens, Rattus norvegicus, Mus musculus [Gonzalo 1998, Gil 1993a, Huang 1994, Pond 1998, Gil 1994, Gil 1993b, Rodrigo 1999, Rodrigo 2003]
- plasma membrane (enzyme OPH is tightly bound to the inner membrane. It is targeted to the inner membrane of Brevundimonas diminuta in a pre-folded conformation by the twin arginine transport (Tat) pathway); Brevundimonas diminuta [Parthasarathy 2016]
- soluble; Purpureocillium lilacinum [Liu 2004]

References:
[Gonzalo 1998] Gonzalo, M.C.; Gil, F.; Hernandez, A.F.; Rodrigo, L.; Villanueva, E.; Pla, A. Human liver paraoxonase (PON1): subcellular distribution and characterization (1998), J. Biochem. Mol. Toxicol., 12, 61-69.
[Gil 1993a] Gil, F.; Pla, A.; Gonzalvo, M.C.; Hernandez, A.F.; Villanueva, E. Rat liver paraoxonase: subcellular distribution and characterization (1993), Chem. Biol. Interact., 87, 149-154.
[Huang 1994] Huang, Y.S.; Woods, L.; Sultatos, L.G. Solubilization and purification of A-esterase from mouse hepatic microsomes (1994), Biochem. Pharmacol., 48, 1273-1280.
[Pond 1998] Pond, A.L.; Chambers, H.W.; Coyne, C.P.; Chamers, J.E. Purification of two rat hepatic proteins with A-esterase activity toward chlorpyrifos-oxon and paraoxon (1998), J. Pharmacol. Exp. Ther., 286, 1404-1411.
[Gil 1994] Gil, F.; Gonzalvo, M.C.; Hernandez, A.F.; Villanueva, E.; Antonio, P. Differences in the kinetic properties, effect of calcium and sensitivity to inhibitors of paraoxon hydrolase activity in rat plasma and microsomal fraction from rat liver (1994), Biochem. Pharmacol., 48, 1559-1568.
[Gil 1993b] Gil, F.; Pla, A.; Gonzalco, M.C.; Hernandez, A.F.; Villanueva, E. Partial purification of paraoxonase from rat liver (1993), Chem. Biol. Interact., 87, 69-75.
[Rodrigo 1999] Rodrigo, L.; Gil, F.; Hernandez, A.F.; Pla, A. Identification of two rat liver proteins with paraoxonase activity: biochemical evidence for the identity of paraoxonase and arylesterase (1999), Chem. Biol. Interact., 119-120, 263-275.
[Deakin 2002] Deakin, S.; Leviev, I.; Gomaraschi, M.; Calabresi, L.; Franceschini, G.; James, R.W. Enzymatically active paraoxonase-1 is located at the external membrane of producing cells and released by a high affinity, saturable, desorption mechanism (2002), J. Biol. Chem., 277, 4301-4308.
[Ng 2001] Ng, C.J.; Wadleigh, D.J.; Gangopadhyay, A.; Hama, S.; Grijalva, V.R.; Navab, M.; Fogelman, A.M.; Reddy, S.T. Paraoxonase-2 is a ubiquitously expressed protein with antioxidant properties and is capable of preventing cell-mediated oxidative modification of low density lipoprotein (2001), J. Biol. Chem., 276, 44444-44449.
[Mulbry 2000] Mulbry, W. Characterization of a novel organophosphorus hydrolase from Nocardiodes simplex NRRL B-24074 (2000), Microbiol. Res., 154, 285-288.
[Rodrigo 2003] Rodrigo, L.; Gil, F.; Hernandez, A.F.; Lopez, O.; Pla, A. Identification of paraoxonase 3 in rat liver microsomes: purification and biochemical properties (2003), Biochem. J., 376, 261-268.
[Sinan 2006a] Sinan, S.; Kockar, F.; Gencer, N.; Yildirim, H.; Arslan, O. Amphenicol and macrolide derived antibiotics inhibit paraoxonase enzyme activity in human serum and human hepatoma cells (HepG2) in vitro (2006), Biochemistry (Moscow), 71, 46-50.
[Yeung 2004] Yeung, D.T.; Josse, D.; Nicholson, J.D.; Khanal, A.; McAndrew, C.W.; Bahnson, B.J.; Lenz, D.E.; Cerasoli, D.M. Structure/function analyses of human serum paraoxonase (HuPON1) mutants designed from a DFPase-like homology model (2004), Biochim. Biophys. Acta, 1702, 67-77.
[Bergmeier 2004] Bergmeier, C.; Siekmeier, R.; Gross, W. Distribution spectrum of paraoxonase activity in HDL fractions (2004), Clin. Chem., 50, 2309-2315.
[Costa 2005a] Costa, L.G.; Cole, T.B.; Vitalone, A.; Furlong, C.E. Measurement of paraoxonase (PON1) status as a potential biomarker of susceptibility to organophosphate toxicity (2005), Clin. Chim. Acta, 352, 37-47.
[Liu 2004] Liu, Y.H.; Liu, Y.; Chen, Z.S.; Lian, J.; Huang, X.; Chung, Y.C. Purification and characterization of a novel organophosphorus pesticide hydrolase from Penicillium lilacinum BP303 (2004), Enzyme Microb. Technol., 34, 297-303.
[James 2004] James, R.W.; Deakin, S.P. The importance of high-density lipoproteins for paraoxonase-1 secretion, stability, and activity (2004), Free Radic. Biol. Med., 37, 1986-1994.
[Khersonsky 2006] Khersonsky, O.; Tawfik, D.S. The histidine 115-histidine 134 dyad mediates the lactonase activity of mammalian serum paraoxonases (2006), J. Biol. Chem., 281, 7649-7656.
[Briseno-Roa 2006] Briseno-Roa, L.; Hill, J.; Notman, S.; Sellers, D.; Smith, A.P.; Timperley, C.M.; Wetherell, J.; Williams, N.H.; Williams, G.R.; Fersht, A.R.; Griffiths, A.D. Analogues with fluorescent leaving groups for screening and selection of enzymes that efficiently hydrolyze organophosphorus nerve agents (2006), J. Med. Chem., 49, 246-255.
[Miyamoto 2005] Miyamoto, T.; Takahashi, Y.; Oohashi, T.; Sato, K.; Oikawa, S. Bovine paraoxonase 1 activities in serum and distribution in lipoproteins (2005), J. Vet. Med. Sci., 67, 243-248.
[Harel 2004] Harel, M.; Aharoni, A.; Gaidukov, L.; Brumshtein, B.; Khersonsky, O.; Meged, R.; Dvir, H.; Ravelli, R.B.G.; McCarthy, A.; Toker, L.; Silman, I.; Sussman, J.L.; Tawfik, D.S. Structure and evolution of the serum paraoxonase family of detoxifying and anti-atherosclerotic enzymes (2004), Nat. Struct. Mol. Biol., 11, 412-419.
[Saruhan 2007] Saruhan, E.; Olgun, A.; Oztuerk, K.; Akman, S.; Erbil, M.K. Age-related paraoxonase activity changes in Turkish population (2007), Ann. N. Y. Acad. Sci., 1100, 218-222.
[Muacevic-Katanec 2007] Muacevic-Katanec, D.; Bradamante, V.; Poljicanin, T.; Reiner, Z.; Babic, Z.; Simeon-Rudolf, V.; Katanec, D. Clinical study on the effect of simvastatin on paraoxonase activity (2007), Arzneimittelforschung, 57, 647-653.
[Rochu 2007a] Rochu, D.; Chabriere, E.; Renault, F.; Elias, M.; Clery-Barraud, C.; Masson, P. Stabilization of the active form(s) of human paraoxonase by human phosphate-binding protein (2007), Biochem. Soc. Trans., 35, 1616-1620.
[Sinan 2006b] Sinan, S.; Kockar, F.; Arslan, O. Novel purification strategy for human PON1 and inhibition of the activity by cephalosporin and aminoglikozide derived antibiotics (2006), Biochimie, 88, 565-574.
[Chungjatupornchai 2008] Chungjatupornchai, W.; Fa-Aroonsawat, S. Biodegradation of organophosphate pesticide using recombinant Cyanobacteria with surface- and intracellular-expressed organophosphorus hydrolase (2008), J. Microbiol. Biotechnol., 18, 946-951.
[Hsu 2008] Hsu, Y.T.; Su, C.Y.; Du, H.C.; Jao, S.C.; Li, W.S. Evaluation of organophosphorus chemicals-degrading enzymes: a comparison of Escherichia coli and human cytosolic aminopeptidase P (2008), Chem. Biodivers., 5, 1401-1411.
[Popa 2009] Popa, C.; van Tits, L.J.; Barrera, P.; Lemmers, H.L.; van den Hoogen, F.H.; van Riel, P.L.; Radstake, T.R.; Netea, M.G.; Roest, M.; Stalenhoef, A.F. Anti-inflammatory therapy with tumour necrosis factor alpha inhibitors improves high-density lipoprotein cholesterol antioxidative capacity in rheumatoid arthritis patients (2009), Ann. Rheum. Dis., 68, 868-872.
[Otto 2010] Otto, T.C.; Kasten, S.A.; Kovaleva, E.; Liu, Z.; Buchman, G.; Tolosa, M.; Davis, D.; Smith, J.R.; Balcerzak, R.; Lenz, D.E.; Cerasoli, D.M. Purification and characterization of functional human paraoxonase-1 expressed in Trichoplusia ni larvae (2010), Chem. Biol. Interact., 187, 388-392.
[Camuzcuoglu 2009b] Camuzcuoglu, H.; Toy, H.; Cakir, H.; Celik, H.; Erel, O. Decreased paraoxonase and arylesterase activities in the pathogenesis of future atherosclerotic heart disease in women with gestational diabetes mellitus (2009), J. Womens Health (Larchmt), 18, 1435-1439.
[Cole 2010] Cole, T.B.; Jansen, K.; Park, S.; Li, W.F.; Furlong, C.E.; Costa, L.G. The toxicity of mixtures of specific organophosphate compounds is modulated by paraoxonase 1 status (2010), Adv. Exp. Med. Biol., 660, 47-60.
[Harisa 2011] Harisa, G. L-arginine ameliorates arylesterase/paraoxonase activity of paraoxonase-1 in hypercholesterolemic rats (2011), Asian J. Biochem., 6, 263-272.
[Valiyaveettil 2010] Valiyaveettil, M.; Alamneh, Y.; Biggemann, L.; Soojhawon, I.; Doctor, B.P.; Nambiar, M.P. Efficient hydrolysis of the chemical warfare nerve agent tabun by recombinant and purified human and rabbit serum paraoxonase 1 (2010), Biochem. Biophys. Res. Commun., 403, 97-102.
[Moghtaderi 2011] Moghtaderi, A.; Hashemi, M.; Dabiri, S.; Moazeni-Roodi, A.; Hosseini, M. Serum paraoxonase and arylesterase activities in patients with lacunar infarction: a case control study (2011), Clin. Biochem., 44, 288-292.
[Hashemi 2011] Hashemi, M.; Kordi-Tamandani, D.M.; Sharifi, N.; Moazeni-Roodi, A.; Kaykhaei, M.A.; Narouie, B.; Torkmanzehi, A. Serum paraoxonase and arylesterase activities in metabolic syndrome in Zahedan, southeast Iran (2011), Eur. J. Endocrinol., 164, 219-222.
[Cayir 2010] Cayir, K.; Bilici, M.; Tekin, S.; Kara, F.; Turkyilmaz, A.; Yildirim, A. Serum paraoxonase and arylesterase activities in esophageal cancer: A controlled study (2010), Eur. J. Gen. Med., 7, 398-403.
[Duygu 2011] Duygu, F.; Tekin Koruk, S.; Aksoy, N. Serum paraoxonase and arylesterase activities in various forms of hepatitis B virus infection (2011), J. Clin. Lab. Anal., 25, 311-316.
[Bajaj 2014] Bajaj, P.; Aggarwal, G.; Tripathy, R.K.; Pande, A.H. Interplay between amino acid residues at positions 192 and 115 in modulating hydrolytic activities of human paraoxonase 1 (2014), Biochimie, 105, 202-210.
[Abulimite 2015] Abulimite, Z.; Mu, X.; Xiao, S.; Liu, M.; Li, Q.; Chen, G. New chemiluminescent substrates of paraoxonase 1 with improved specificity synthesis and properties (2015), Appl. Biochem. Biotechnol., 176, 301-316 .
[Tripathy 2017] Tripathy, R.K.; Aggarwal, G.; Bajaj, P.; Kathuria, D.; Bharatam, P.V.; Pande, A.H. Towards understanding the catalytic mechanism of human paraoxonase 1 experimental and in silico mutagenesis studies (2017), Appl. Biochem. Biotechnol., 182, 1642-1662 .
[Zhang 2019] Zhang, L.; Wang, H.; Liu, X.; Zhou, W.; Rao, Z. The crystal structure of the phosphotriesterase from M. tuberculosis, another member of phosphotriesterase-like lactonase family (2019), Biochem. Biophys. Res. Commun., 510, 224-229 .
[Kul 2017] Kul, A.; Uzkeser, H.; Ozturk, N. Paraoxonase and arylesterase levels in Behcets disease and their relations with the disease activity (2017), Biochem. Genet., 55, 335-344 .
[Falahati-Pour 2016] Falahati-Pour, S.K.; Lotfi, A.S.; Ahmadian, G.; Baghizadeh, A.; Behroozi, R.; Haghighi, F. High-level extracellular secretion of organophosphorous hydrolase of Flavobacterium sp. in Escherichia coli BL21(DE3)pLysS (2016), Biotechnol. Appl. Biochem., 63, 870-876 .
[Del Giudice 2016] Del Giudice, I.; Coppolecchia, R.; Merone, L.; Porzio, E.; Carusone, T.M.; Mandrich, L.; Worek, F.; Manco, G. An efficient thermostable organophosphate hydrolase and its application in pesticide decontamination (2016), Biotechnol. Bioeng., 113, 724-734 .
[Restaino 2018] Restaino, O.F.; Borzacchiello, M.G.; Scognamiglio, I.; Fedele, L.; Alfano, A.; Porzio, E.; Manco, G.; De Rosa, M.; Schiraldi, C. High yield production and purification of two recombinant thermostable phosphotriesterase-like lactonases from Sulfolobus acidocaldarius and Sulfolobus solfataricus useful as bioremediation tools and bioscavengers (2018), BMC Biotechnol., 18, 18 .
[Ashani 2016] Ashani, Y.; Leader, H.; Aggarwal, N.; Silman, I.; Worek, F.; Sussman, J.L.; Goldsmith, M. Invitro evaluation of the catalytic activity of paraoxonases and phosphotriesterases predicts the enzyme circulatory levels required for invivo protection against organophosphate intoxications (2016), Chem. Biol. Interact., 259, 252-256 .
[Ponce-Ruiz 2017] Ponce-Ruiz, N.; Murillo-Gonzalez, F.E.; Rojas-Garcia, A.E.; Mackness, M.; Bernal-Hernandez, Y.Y.; Barron-Vivanco, B.S.; Gonzalez-Arias, C.A.; Medina-Diaz, I.M. Transcriptional regulation of human paraoxonase 1 by nuclear receptors (2017), Chem. Biol. Interact., 268, 77-84 .
[Arulkumar 2017] Arulkumar, M.; Vijayan, R.; Penislusshiyan, S.; Sathishkumar, P.; Angayarkanni, J.; Palvannan, T. Alteration of paraoxonase, arylesterase and lactonase activities in people around fluoride endemic area of Tamil Nadu, India (2017), Clin. Chim. Acta, 471, 206-215 .
[Millenson 2017] Millenson, M.E.; Braun, J.M.; Calafat, A.M.; Barr, D.B.; Huang, Y.T.; Chen, A.; Lanphear, B.P.; Yolton, K. Urinary organophosphate insecticide metabolite concentrations during pregnancy and childrens interpersonal, communication, repetitive, and stereotypic behaviors at 8 years of age the home study (2017), Environ. Res., 157, 9-16 .
[Kahveci 2015] Kahveci, H.; Laloglu, F.; Kilic, O.; Ciftel, M.; Yildirim, A.; Orbak, Z.; Ertekin, V.; Laloglu, E. Serum paraoxonase and arylesterase values as antioxidants in healthy premature infants at fasting and posprandial times (2015), Eur. Rev. Med. Pharmacol. Sci., 19, 1761-1765 .
[Cebi 2015] Cebi, A.; Akgun, E.; Esen, R.; Demir, H.; Cifci, A. The activities of serum paraoxonase and arylesterase and lipid profile in acute myeloid leukemia preliminary results (2015), Eur. Rev. Med. Pharmacol. Sci., 19, 4590-4594 .
[Gudla 2019] Gudla, R.; Konduru, G.V.; Adimurty, N.H.; Siddavattam, D. Organophosphate hydrolase interacts with Ton components and is targeted to the membrane only in the presence of the ExbB/ExbD complex (2019), FEBS Lett., 593, 581-593 .
[Blaha-Nelson 2017] Blaha-Nelson, D.; Krueger, D.M.; Szeler, K.; Ben-David, M.; Kamerlin, S.C. Active site hydrophobicity and the convergent evolution of paraoxonase activity in structurally divergent enzymes the case of serum paraoxonase 1 (2017), J. Am. Chem. Soc., 139, 1155-1167 .
[Parthasarathy 2016] Parthasarathy, S.; Parapatla, H.; Nandavaram, A.; Palmer, T.; Siddavattam, D. Organophosphate hydrolase is a lipoprotein and interacts with Pi-specific transport system to facilitate growth of Brevundimonas diminuta using OP insecticide as source of Phosphate (2016), J. Biol. Chem., 291, 7774-7785 .
[Zhang 2018a] Zhang, H.; Yang, L.; Ma, Y.Y.; Zhu, C.; Lin, S.; Liao, R.Z. Theoretical studies on catalysis mechanisms of serum paraoxonase 1 and phosphotriesterase diisopropyl fluorophosphatase suggest the alteration of substrate preference from paraoxonase to DFP (2018), Molecules, 23, 1660.
[Aggarwal 2016] Aggarwal, G.; Prajapati, R.; Tripathy, R.K.; Bajaj, P.; Iyengar, A.R.; Sangamwar, A.T.; Pande, A.H. Toward understanding the catalytic mechanism of human paraoxonase 1 site-specific mutagenesis at position 192 (2016), PLoS ONE, 11, e0147999 .
[Bajaj 2015] Bajaj, P.; Tripathy, R.K.; Aggarwal, G.; Pande, A.H. Expression and purification of biologically active recombinant human paraoxonase 1 from inclusion bodies of Escherichia coli (2015), Protein Expr. Purif., 115, 95-101 .
[Yun 2017] Yun, H.; Yu, J.; Kim, S.; Lee, N.; Lee, J.; Lee, S.; Kim, N.D.; Yu, C.; Rho, J. Expression and purification of biologically active recombinant human paraoxonase 1 from a Drosophila S2 stable cell line (2017), Protein Expr. Purif., 131, 34-41 .
[Korkmaz 2016] Korkmaz, H.; Tabur, S.; Ozkaya, M.; Oguz, E.; Elboga, U.; Aksoy, N.; Akarsu, E. Paraoxonase and arylesterase levels in autoimmune thyroid diseases (2016), Redox Rep., 21, 227-231 .
[Korkmaz 2015] Korkmaz, H.; Tabur, S.; Oezkaya, M.; Aksoy, N.; Yildiz, H.; Akarsu, E. Paraoxonase and arylesterase activities in patients with papillary thyroid cancer (2015), Scand. J. Clin. Lab. Invest., 75, 259-264 .
[Remy 2016] Remy, B.; Plener, L.; Poirier, L.; Elias, M.; Daude, D.; Chabriere, E. Harnessing hyperthermostable lactonase from Sulfolobus solfataricus for biotechnological applications (2016), Sci. Rep., 6, 37780 .
[Zhang 2018b] Zhang, H.; Yang, L.; Ma, Y.Y.; Zhu, C.; Lin, S.; Liao, R.Z. Theoretical studies on catalysis mechanisms of serum paraoxonase 1 and phosphotriesterase diisopropyl fluorophosphatase suggest the alteration of substrate preference from paraoxonase to DFP (2018), Molecules, 23, E1660 .